naphthomycin biosynthesis (MetaCyc pathway; reactions matched in BKMS-react)

1. naphthomycin E + FADH2 + chloride + dioxygen = naphthomycin A + FAD + H2O
   enzyme:  (EC 1.14.19.M25)
   note: natural substrates
   ids: MetaCyc RXN-20303
2. tetraketide-[naphthomycin PKS] + dioxygen + NADPH + H+ = 7-(3-amino-2,5-dihydroxyphenyl)-7-hydroxy-2,6-dimethyl-3,5-dioxoheptanoyl-[naphthomycin PKS] + H2O + NADP+
   enzyme:  (EC 1.14.13.M73)
   note: natural substrates
   ids: MetaCyc RXN-20307
3. 7-(5-amino-3,6-dioxocyclohexa-1,4-dien-1-yl)-7-hydroxy-2,6-dimethyl-3,5-dioxoheptanoyl-[naphthomycin PKS] + (S)-methylmalonyl-CoA + malonyl-CoA + NADPH + H+ = tetradecaketide-[naphthomycin-PKS] + coenzyme A + NADP+ + CO2 + H2O
   enzyme:  (EC 2.3.1)
   note: natural substrates
   ids: MetaCyc RXN-20305
4. 3-amino-5-hydroxybenzoyl-[naphthomycin PKS] + (S)-methylmalonyl-CoA + malonyl-CoA + NADPH + H+ = tetraketide-[naphthomycin PKS] + coenzyme A + NADP+ + CO2
   enzyme:  (EC 2.3.1)
   note: natural substrates
   ids: MetaCyc RXN-20308
5. 7-(3-amino-2,5-dihydroxyphenyl)-7-hydroxy-2,6-dimethyl-3,5-dioxoheptanoyl-[naphthomycin PKS] + oxidized electron carrier = 7-(5-amino-3,6-dioxocyclohexa-1,4-dien-1-yl)-7-hydroxy-2,6-dimethyl-3,5-dioxoheptanoyl-[naphthomycin PKS] + reduced two electron carrier
   enzyme: no enzyme assigned
   note: natural substrates, generic
   ids: MetaCyc RXN-20306
6. 3-amino-5-hydroxybenzoate + ATP + holo acp domain within a [polyketide synthase] = 3-amino-5-hydroxybenzoyl-[naphthomycin PKS] + AMP + diphosphate
   enzyme: 3-amino-5-hydroxybenzoate-[acyl-carrier protein] ligase (EC 6.2.1.74)
   note: natural substrates, generic, polymer, protein
   ids: MetaCyc RXN-20309
7. tetradecaketide-[naphthomycin-PKS] = pronaphthomycin + holo acp domain within a [polyketide synthase]
   enzyme:  (EC 2.3.1.M75)
   note: natural substrates, generic, polymer, protein
   ids: MetaCyc RXN-20304
8. pronaphthomycin = naphthomycin E + H2O
   enzyme: no enzyme assigned
   note: natural substrates
   ids: MetaCyc RXN-20297
Gene names in square brackets are Swiss-Prot proteins with that EC number.